ZKSCAN1: innate immunity interactions
Curated in InnateDB. Organism: Homo sapiens.

- ZNF397 interacts with ZKSCAN1 (physical association). anti tag coimmunoprecipitation, epithelial cell, embryonic kidney cell line, PMID 26186194
- ZNF434 interacts with ZKSCAN1 (physical association). anti tag coimmunoprecipitation, epithelial cell, embryonic kidney cell line, PMID 26186194
- ZSCAN20 interacts with ZKSCAN1 (physical association). anti tag coimmunoprecipitation, epithelial cell, embryonic kidney cell line, PMID 26186194